Pathway: tetrahydrofolate interconversion
Organism: Baumannia cicadellinicola subsp. Homalodisca coagulata

Class: One-carbon metabolism

Member: Bifunctional protein FolD, gene folD (BCI_0122), UniProt Q1LTX1, EC 1.5.1.5, 3.5.4.9
  (6R)-5,10-methylene-5,6,7,8-tetrahydrofolate + NADP(+) = (6R)-5,10-methenyltetrahydrofolate + NADPH [RHEA:22812]
  (6R)-5,10-methenyltetrahydrofolate + H2O = (6R)-10-formyltetrahydrofolate + H(+) [RHEA:23700]
  Evidence for the pathway: by sequence model
Member: Serine hydroxymethyltransferase, gene glyA (BCI_0004), UniProt Q1LU81, EC 2.1.2.1
  (6R)-5,10-methylene-5,6,7,8-tetrahydrofolate + glycine + H2O = (6S)-5,6,7,8-tetrahydrofolate + L-serine [RHEA:15481]
  Cofactors: pyridoxal 5'-phosphate
  Location: Cytoplasm
  Function: Catalyzes the reversible interconversion of serine and glycine with tetrahydrofolate (THF) serving as the one-carbon carrier. This reaction serves as the major source of one-carbon groups required for the biosynthesis of purines, thymidylate, methionine, and other important biomolecules. Also exhibits THF-independent aldolase activity toward beta-hydroxyamino acids, producing glycine and aldehydes, via a retro-aldol mechanism.
  Evidence for the pathway: by sequence model
